SynGO synapse annotation of Nr3c2
Organism: Rattus norvegicus
Type: Gene Ontology causal activity model
Rationale: Fig.6: "GR and MR labeling at asymmetrical synapses" - "MR-ir and GR-ir was expressed in pre- and postsynaptic sites. Qualitative examination of asymmetrical synapses revealed both GR-ir and MR-ir (MA1-620 and rMR1-18 1D5) at the PSD (Fig. 6B-D) and MR-ir at the presynaptic terminal (Fig. 6D), compared to the primary antibody omitted PSD (Fig. 6A)." Fig.7: "Quantitative analysis of labeling at postsynaptic density of asymmetrical synapses" - "Planned contrasts between the groups revealed a significant difference between the primary antibody omitted control and both MRs and GR (t=10.496; p<.001).". Experimental description: "20 male Sprague-Dawley rats with intact adrenal glands were used in this study"
Gene products: Nr3c2

Annotated activities:
1. activity of Nr3c2 [electron microscopy, immunodetection assay: PMID 21179518]
   occurs in: postsynaptic density, intracellular component (part of glutamatergic synapse (part of amygdala)) [PMID 21179518]